Pathway figure: Emerging Influences of Alpha-Fetoprotein in the Tumorigenesis and Progression of Hepatocellular Carcinoma
Paper: The Emerging Influences of Alpha-Fetoprotein in the Tumorigenesis and Progression of Hepatocellular Carcinoma. Ye Xu, et al. Cancers (Basel). 2021 Oct;13(20):5096. PMC8534193, F1
Automatic matches of the figure's words to Homo sapiens gene names (unchecked): AFP, ZBTB20, ZHX2
Automatic matches of the figure's words to Mus musculus gene names (unchecked): Afp, Zbtb20, Zhx2

Caption: Regulatory mechanisms of AFP expression. (1) Government of AFP gene transcription, (2) positive feedback regulation of autocrine pathway of AFP protein and (3) paracrine stimulation of AFP in microenvironment.
